Organism: Prochlorococcus marinus (strain MIT 9301)

Sub-pathway: D-glyceraldehyde 3-phosphate and beta-D-fructose 6-phosphate from D-ribose 5-phosphate and D-xylulose 5-phosphate (non-oxidative stage)
Step 2 of 3: Transaldolase, gene tal (P9301_05451), UniProt A3PBP3, EC 2.2.1.2
  D-sedoheptulose 7-phosphate + D-glyceraldehyde 3-phosphate = D-erythrose 4-phosphate + beta-D-fructose 6-phosphate [RHEA:17053]
  Location: Cytoplasm
  Evidence for the pathway: by sequence model

Pathway: pentose phosphate pathway (carbohydrate degradation) in Prochlorococcus marinus (strain MIT 9301).
